Regulon: MalR3 regulon
Organism: Oenococcus oeni PSU-1
Source: RegPrecise 3
Regulator type: Transcription factor
Regulation mode: repressor
Size: 3 genes in 2 operons
Method: comparative genomics reconstruction; positions are relative to the first gene's start codon
Biological process: Maltose utilization; Maltodextrin utilization
Effector: Maltose
Regulator family: LacI
Regulator locus tag: OEOE_0042
Regulog: MalR3 - Lactobacillaceae

Regulated operons:
Operon malR3
  Site: TTAAGTAAACGTTTACAAAA at -149 (score 6.1)
  malR3 (OEOE_0042): Predicted maltodextrin utilization transcriptional regulator MalR3, LacI family
Operon malT2-nplT
  Site: TTTTGTAAACGTTTACTTAA at -59 (score 6.1)
  malT2 (OEOE_0041): Predicted maltose/maltodextrin permease
  nplT (OEOE_0040): Neopullulanase (EC 3.2.1.135)
